MNXR114919: 3-hydroxy-2-methylpyridine-5-carboxylate monooxygenase

Reaction: NAD(P) + E-2-(acetamidomethylidene)succinate = 3-hydroxy-2-methylpyridine-5-carboxylate + NAD(P)H + O2
Not balanced or not checked.
Compounds:
- NAD(P) (MNXM137; metacycM:NAD-P-OR-NOP), C21H25N7O14P2*, charge -1, SMILES [*]O[C@@H]1[C@H](O)[C@@H](COP(=O)([O-])OP(=O)([O-])OC[C@H]2O[C@@H]([N+]3=CC=CC(C(N)=O)=C3)[C@H](O)[C@@H]2O)O[C@H]1N1C=NC2=C(N)N=CN=C21
- E-2-(acetamidomethylidene)succinate (MNXM819010; metacycM:CPD-21225), C7H7NO5, charge -2, SMILES CC(=O)N/C=C(\CC(=O)[O-])C(=O)[O-]
- 3-hydroxy-2-methylpyridine-5-carboxylate (MNXM1533; chebi:57528), C7H6NO3, charge -1, SMILES CC1=C(O)C=C(C(=O)[O-])C=N1
- NAD(P)H (MNXM162231; metacycM:NADH-P-OR-NOP), C21H26N7O14P2*, charge -2, SMILES [*]O[C@@H]1[C@H](O)[C@@H](COP(=O)([O-])OP(=O)([O-])OC[C@H]2O[C@@H](N3C=CCC(C(N)=O)=C3)[C@H](O)[C@@H]2O)O[C@H]1N1C=NC2=C1N=CN=C2N
- O2 (MNXM735438; chebi:15379), O2, charge 0, SMILES O=O
EC numbers: 1.14.13.242 (3-hydroxy-2-methylpyridine-5-carboxylate monooxygenase)

The same reaction in each source database:
- MetaCyc 1.14.12.4-RXN: 3-hydroxy-2-methylpyridine-5-carboxylate + dioxygen + NAD(P)H => E-2-(acetamidomethylidene)succinate + NAD(P)+
- ModelSEED rxn45636: O2 + 3-Hydroxy-2-methylpyridine-5-carboxylate + NADH-P-OR-NOP = NAD-P-OR-NOP + (2E)-2-(acetamidomethylene)succinate
